twitching motility protein PilI
KEGG ortholog K02659
Symbol: pilI

Pathways:
  Two-component system (map02020)
  Biofilm formation - Pseudomonas aeruginosa (map02025)

Functional classification:
  KEGG Orthology (KO) > Brite Hierarchies > Protein families: signaling and cellular processes > Secretion system
  KEGG Orthology (KO) > Brite Hierarchies > Protein families: signaling and cellular processes > Bacterial motility proteins
  Secretion system > Type II secretion system > Pilin secretion/fimbrial assembly protein
  Bacterial motility proteins > Pilus system > Twitching motility proteins

Genes in model organisms:
  Pseudomonas aeruginosa PAO1: pilI
  Synechocystis sp. PCC 6803: sll1293

Cross-references:
  COG: COG0835

References:
  Whitchurch CB et al. Characterization of a complex chemosensory signal transduction system which controls twitching motility in Pseudomonas aeruginosa. Mol Microbiol 52:873-93 (2004) PMID:15101991 [Pseudomonas]
  Darzins A. Characterization of a Pseudomonas aeruginosa gene cluster involved in pilus biosynthesis and twitching motility: sequence similarity to the chemotaxis proteins of enterics and the gliding bacterium Myxococcus xanthus. Mol Microbiol 11:137-53 (1994) PMID:7908398
